Organism: Homo sapiens
Source: KEGG-PC, pathway

Members (7):
- ACACA, ELOVL2, ELOVL6, FASN, MCAT, OLAH, OXSM

Category: Fatty acid biosynthesis